Relations of Homo sapiens RNU1-3 in Comparative Toxicogenomics Database, through Pathway Commons

RNU1-3 is affected by chloropicrin [PMID 26352163]; doxorubicin [PMID 29803840]; pioglitazone [PMID 30031879]; thapsigargin [PMID 29453283].